MNXR101271: L-Lyxose transport via proton symport (periplasm)

Reaction: PMF (MNXM01) [side 1] + beta-L-lyxopyranose (MNXM4641) [side 1] = PMF (MNXM01) [side 2] + beta-L-lyxopyranose (MNXM4641) [side 2]
Mass and charge balanced. Transport between compartments.
Compounds:
- PMF (MNXM01; mnx:PMF), H, charge 1, SMILES [H+]
- beta-L-lyxopyranose (MNXM4641; chebi:147210), C5H10O5, charge 0, SMILES O[C@@H]1[C@H](O)[C@@H](O)CO[C@@H]1O

The same reaction in each source database:
- BiGG LYXt2pp (L-Lyxose transport via proton symport (periplasm)): H+ [cytosol] + L-Lyxose [cytosol] = H+ [periplasm] + L-Lyxose [periplasm]
- MetaCyc TRANS-RXN0-236 (L-lyxopyranose:proton symport): H+ [outside] + L-lyxopyranose [outside] <=> H+ [inside] + L-lyxopyranose [inside]
- Rhea 29991: L-lyxopyranose(in) + H(+)(in) = L-lyxopyranose(out) + H(+)(out)
- ModelSEED rxn05692 (L-Lyxose transporter; L-Lyxose transport in via proton symport; L-Lyxose transport via proton symport; L-lyxopyranose:proton symport; LLXt2): H+ [outside] + L-Lyxose [outside] = H+ [inside] + L-Lyxose [inside]
- ModelSEED rxn08858 (L-Lyxose transport via proton symport (periplasm); L-Lyxose transport in via proton symport; L-Lyxose transport via proton symport; L-Lyxose transporter; L-lyxopyranose:proton symport; LYXt2pp): H+ [outside] + L-Lyxose [outside] = H+ [inside] + L-Lyxose [inside]
- ModelSEED rxn29121 (TRANS-RXN0-236.cp): H+ [outside] + beta-L-lyxopyranose [outside] = H+ [inside] + beta-L-lyxopyranose [inside]
- ModelSEED rxn29648 (TRANS-RXNAVI-26524.ce.brachyexp.L-LYXOSE_L-LYXOSE; TRANS-RXN0-236.cp): H+ [outside] + beta-L-lyxopyranose [outside] = H+ [inside] + beta-L-lyxopyranose [inside]
